A KEGG ortholog group

Reactions catalysed:
  C20916 <=> Tabtoxin (R10890)

Pathways:
  Monobactam biosynthesis (map00261)
  Biosynthesis of secondary metabolites (map01110)

Name of this ortholog: putative 2-oxoglutarate oxygenase
KEGG ortholog K19110
Symbol: tblC

References:
  Hamed RB et al. The enzymes of beta-lactam biosynthesis. Nat Prod Rep 30:21-107 (2013) doi:10.1039/c2np20065a
  Kinscherf TG and Willis DK. The biosynthetic gene cluster for the beta-lactam antibiotic tabtoxin in Pseudomonas syringae. J Antibiot (Tokyo) 58:817-21 (2005) doi:10.1038/ja.2005.109
